MNXR151227: 5-Phosphonooxy-L-Lysine Phospho-Lyase

Reaction: (5R)-5-phosphooxy-L-lysine + H2O = (S)-2-amino-6-oxohexanoate + NH4(+) + phosphate
Mass and charge balanced.
Compounds:
- (5R)-5-phosphooxy-L-lysine (MNXM1105994; chebi:57882), C6H14N2O6P, charge -1, SMILES [NH3+]C[C@@H](CC[C@H]([NH3+])C(=O)[O-])OP(=O)([O-])[O-]
- H2O (WATER; mnx:WATER), H2O, charge 0, SMILES [H]O[H]
- (S)-2-amino-6-oxohexanoate (MNXM1364547; chebi:58321), C6H11NO3, charge 0, SMILES [NH3+][C@@H](CCCC=O)C(=O)[O-]
- NH4(+) (MNXM729302; chebi:28938), H4N, charge 1, SMILES [H][N+]([H])([H])[H]
- phosphate (MNXM9; chebi:43474), HO4P, charge -2, SMILES [H]OP(=O)([O-])[O-]
EC numbers: 4.2.3.134 (5-phosphooxy-L-lysine phospho-lyase)

The same reaction in each source database:
- BiGG HMR_9807 (5-Phosphonooxy-L-Lysine Phospho-Lyase): Ammonium + Phosphate + L 2 Aminoadipate 6 semialdehyde C6H11NO3 = H2O H2O + 5-Phosphonooxy-L-Lysine
- KEGG R10270 ((5R)-5-phosphooxy-L-lysine phosphate-lyase (deaminating; (S)-2-amino-6-oxohexanoate-forming)): 5-Phosphooxy-L-lysine + H2O <=> L-2-Aminoadipate 6-semialdehyde + Ammonia + Orthophosphate
- MetaCyc RXN-13609: (5R)-5-phosphooxy-L-lysine + H2O = (S)-2-amino-6-oxohexanoate + ammonium + phosphate
- Rhea 34091: (5R)-5-phosphooxy-L-lysine + H2O = (S)-2-amino-6-oxohexanoate + NH4(+) + phosphate
- ModelSEED rxn40116 ((5R)-5-phosphonooxy-L-lysine phosphate-lyase (deaminating; (S)-2-amino-6-oxohexanoate-forming); (5R)-5-phosphonooxy-L-lysine phosphate-lyase (deaminating; (S)-2-amino-6-oxohexanoate-forming)): H2O + 5-Phosphonooxy-L-lysine = Phosphate + NH3 + Allysine
- ModelSEED rxn48515: H2O + 5-Phosphonooxy-L-lysine = Phosphate + Allysine + NH4+
- VMH HMR_9807: Water + 5-phosphonooxy-L-lysine => Ammonium + hydrogenphosphate + L-allysine
